Automatic matches of the figure's words to Homo sapiens gene names (unchecked): DHPS, DHFR, FPGS, GGH

Caption: Strategies of enhancement of folate level in plants. (A) Manipulation of GTPCHI expression, (B) manipulation of GTPCHI, ADCS and GGH expression. Thickness of arrows indicates the efficiency of metabolic flux through the pathway. Precursors: GTP, guanosine triphosphate; DHN-P3, dihydroneopterin triphosphate; DHN-P, dihydroneopterin monophosphate; DHN, dihydroneopterin; HMDHP, 6-hydroxymethyldihydropterin; HMDHP-P2, 6-hydroxymethyldihydropterin pyrophosphate; DHP, dihydropteroate; DHF, dihydrofolate; THF, tetrahydrofolate; THF-Glu(n), tetrahydrofolate polyglutamate; ADC, aminodeoxychorismate; pABA, para-aminobenzoic acid. Enzymes: GTPCHI, GTP cyclohydrolase I; DHN-P3-diphosphatase, dihydroneopterin triphosphate pyrophosphatase; DHNA, dihydroneopterine aldolase; HPPK, HMDHP pyrophosphokinase; DHPS, dihydropteroate synthase; DHFR, dihydrofolate reductase; FPGS, folylpolyglutamate synthetase; ADCS, aminodeoxychorismate synthase; ADCL, aminodeoxychorismate lyase; GGH, gamma-glutamyl hydrolase.
Paper: Folates in Plants: Research Advances and Progress in Crop Biofortification. Vera Gorelova, et al. Front Chem. 2017;5:21. PMC5372827, F6
Pathway figure: Strategies of enhancement of folate level in plants
